Pathway: xylan degradation
Organism: Aspergillus clavatus (strain ATCC 1007 / CBS 513.65 / DSM 816 / NCTC 3887 / NRRL 1 / QM 1276 / 107)

Class: Glycan degradation

Member: Probable acetylxylan esterase A, gene axeA, UniProt A1CSZ8, EC 3.1.1.72
  Deacetylation of xylans and xylo-oligosaccharides.
  Location: Secreted
  Function: Acetylxylan esterase involved in the hydrolysis of xylan, a major structural heterogeneous polysaccharide found in plant biomass representing the second most abundant polysaccharide in the biosphere, after cellulose. Degrades acetylated xylans by cleaving acetyl side groups from the hetero-xylan backbone (By similarity).
Member: Probable exo-1,4-beta-xylosidase bxlB, gene bxlB, UniProt A1CCL9, EC 3.2.1.37
  Hydrolysis of (1->4)-beta-D-xylans, to remove successive D-xylose residues from the non-reducing termini.
  Location: Secreted
  Function: Xylan 1,4-beta-xylosidase involved in the hydrolysis of xylan, a major structural heterogeneous polysaccharide found in plant biomass representing the second most abundant polysaccharide in the biosphere, after cellulose.
Member: Probable endo-1,4-beta-xylanase A, gene xlnA, UniProt A1CCU0, EC 3.2.1.8
  Endohydrolysis of (1->4)-beta-D-xylosidic linkages in xylans.
  Location: Secreted
Member: Probable endo-1,4-beta-xylanase B, gene xlnB, UniProt A1CU59, EC 3.2.1.8
  Endohydrolysis of (1->4)-beta-D-xylosidic linkages in xylans.
  Location: Secreted
Member: Probable endo-1,4-beta-xylanase C, gene xlnC, UniProt A1CHQ0, EC 3.2.1.8
  Endohydrolysis of (1->4)-beta-D-xylosidic linkages in xylans.
  Location: Secreted
  Function: Endo-1,4-beta-xylanase involved in the hydrolysis of xylan, a major structural heterogeneous polysaccharide found in plant biomass representing the second most abundant polysaccharide in the biosphere, after cellulose.
Member: Probable exo-1,4-beta-xylosidase xlnD, gene xlnD, UniProt A1CND4, EC 3.2.1.37
  Hydrolysis of (1->4)-beta-D-xylans, to remove successive D-xylose residues from the non-reducing termini.
  Location: Secreted
